Pathway: L-methionine biosynthesis via de novo pathway
Organism: Acidithiobacillus ferrooxidans (strain ATCC 23270 / DSM 14882 / CIP 104768 / NCIMB 8455) (Ferrobacillus ferrooxidans (strain ATCC 23270))

Class: Amino-acid biosynthesis

Sub-pathway: L-methionine from L-homocysteine (MetE route)
Step 1 of 1: 5-methyltetrahydropteroyltriglutamate--homocysteine methyltransferase, gene metE (AFE_0288), UniProt B7J432, EC 2.1.1.14
  5-methyltetrahydropteroyltri-L-glutamate + L-homocysteine = tetrahydropteroyltri-L-glutamate + L-methionine [RHEA:21196]
  Cofactors: Zn(2+)
  Function: Catalyzes the transfer of a methyl group from 5-methyltetrahydrofolate to homocysteine resulting in methionine formation.
  Evidence for the pathway: by sequence model

Sub-pathway: O-succinyl-L-homoserine from L-homoserine
Step 1 of 1: Homoserine O-succinyltransferase, gene metXS (AFE_0293), UniProt B7J437, EC 2.3.1.46
  L-homoserine + succinyl-CoA = O-succinyl-L-homoserine + CoA [RHEA:22008]
  Location: Cytoplasm
  Evidence for the pathway: by sequence model
